Relations of Homo sapiens SPCS2 in Comparative Toxicogenomics Database, through Pathway Commons

SPCS2 is affected by 17beta-hydroxy-5alpha-androstan-3-one [PMID 29581250]; Bisphenol B [PMID 34186270]; Lactic Acid [PMID 30851411]; Selenium [PMID 19244175]; Vitamin E [PMID 19244175]; Zinc deficiency [PMID 22171008]; atrazine [PMID 22378314]; bisphenol F [PMID 34186270]; cisplatin [PMID 21858171]; copper(II) sulfate [PMID 19549813]; cyclosporin A [PMID 25270620, 27989131]; dicrotophos [PMID 28302478]; diuron [PMID 35967413]; ethyl methanesulfonate [PMID 23649840]; ivermectin [PMID 32959892]; piroxicam [PMID 21858171]; ribonucleotide; sodium arsenite [PMID 29319823, 34032870]; thapsigargin [PMID 22378314]; tunicamycin [PMID 22378314, 29453283].